Zmpste24, zinc metallopeptidase, STE24 (Mus musculus)
=====================================================

Lipid-related gene in the LIPID MAPS Proteome Database (LMP003566). Gene ID 230709. UniProt Q80W54.

Synonyms: A530043O15Rik; D030046F19; FACE1; Face-1; MADB; STE24; Ste24p
Map Location: 4 D2.2 4
GO function: metalloendopeptidase activity (IDA)
GO process: CAAX-box protein processing (IEA); nuclear envelope organization (IMP); prenylated protein catabolic process (IDA)
GO component: extracellular vesicular exosome (IEA); membrane (IDA)
Domains: CAAX prenyl protease 1; Peptidase_M48